A lipid-related gene of Danio rerio (LIPID MAPS Proteome Database).

Similarity: Belongs to the acyl-CoA oxidase family.
GO function: acyl-CoA dehydrogenase activity (IEA); acyl-CoA oxidase activity (IEA); flavin adenine dinucleotide binding (IEA)
GO process: fatty acid beta-oxidation (IEA)
GO component: peroxisome (IEA)
Domains: Acyl-CoA dehydrogenase/oxidase C-terminal; Acyl-CoA dehydrogenase/oxidase, N-terminal; Acyl-CoA dehydrogenase/oxidase, N-terminal and middle domain; Acyl-CoA oxidase; Acyl-CoA oxidase, C-terminal; Acyl-CoA oxidase/dehydrogenase, central domain; Acyl-coenzyme A oxidase, N-terminal

Name of this entry: acox1, acyl-CoA oxidase 1, palmitoyl (Danio rerio).